EC 6.6.1.1: magnesium chelatase (BRENDA) (part 2 of 3)
Reaction: ATP + protoporphyrin IX + Mg2+ + H2O = ADP + phosphate + Mg-protoporphyrin IX + 2 H+

Activators (+):
- 5-aminolevulinic acid (0.01 mM, increases activity); Hordeum vulgare [Yaronskaya 2002]
- ATP; Cereibacter sphaeroides, Rhodobacter capsulatus, Nicotiana tabacum [Walker 1997, Grafe 1999, Papenbrock 1997]
- ATP (required for activation and chelation steps); Pisum sativum [Walker 1997]
- GENOMES UNCOUPLED 4 (GUN4 enhances measureable Mg-protoporphyrin IX in chloroplast extracts); Pisum sativum [Adhikari 2009]
- Gun4 (addition of Gun4 up to 0.0005 mM stimulates the wild type enzyme 2-3fold. Up to 0.001 mM Gun4 resurrects the inactive gun5 and cch mutant Mg-chelatase reactions to the level seen in the wild type with no Gun4 present, particularly in the case of mutant gun5); Synechocystis sp. [Davison 2011]
- GUN4 protein; Synechocystis sp. PCC 6803, Hordeum vulgare, Oryza sativa, Chlamydomonas reinhardtii [Adams 2016, Mueller 2014]
- GUN4 protein (activates Mg-chelatase); Arabidopsis thaliana [Adhikari 2011]
- GUN4 protein (stimulates enzyme activity significantly especially at low Mg2+ concentrations); Thermosynechococcus vestitus [Adams 2014b]

Inhibitors (-):
- Mg2+ (marked inhibition above 10 mM); Cucumis sativus [Fuesler 1981]
- N-ethylmaleimide (binds to ChlI subunit and inhibits its ATPase activity. The ChlI-ChlD-ATP complex forms but cannot catalyse magnesium chelation. Prior incubation with MgATP2- affords protection. Full protection can also be obtained with 5 mM ATP or 5 mM ADP alone); Synechocystis sp. [Jensen 2000]
- N-ethylmaleimide (potent, IC50 of 0.02 mM); Pisum sativum [Walker 1991]
- porphyrin (at high ChlH concentrations, substrate inhibition is very noticeable); Thermosynechococcus vestitus [Adams 2014a]
- thiomerosal (60% inhibition with 0.022 mM, in the absence of DTT); Cereibacter sphaeroides, Rhodobacter capsulatus [Gorchein 1997]
- thioredoxin (ATPase activity of recombinant CHLI1 is fully inactivated by oxidation and easily recovered by thioredoxin-assisted reduction); Arabidopsis thaliana [Ikegami 2007]
- Urea (20% inhibition with 100 mM, 50% inhibition with 250 mM, 90% inhibition with 800 mM); Rhodobacter capsulatus [Willows 1998]

Ki:
- 0.005 mM for porphyrin (pH 7.7, 45°C. At high ChlH concentrations, substrate inhibition is very noticeable); Thermosynechococcus vestitus [Adams 2014a]

IC50:
- 0.02 mM for N-ethylmaleimide (potent, IC50 of 0.02 mM); Pisum sativum [Walker 1991]

KM:
- 0.0006 mM for protoporphyrin IX (complex of subunits BchD, BchI, BchH2, pH 8.0, 34°C); Chlorobaculum tepidum [Johnson 2008]
- 0.00089 mM for protoporphyrin IX (pH 8.2, 20-22ºC, 192000 * g supernatant); Cereibacter sphaeroides, Rhodobacter capsulatus [Gorchein 1997]
- 0.00099 mM for deuteroporphyrin (mutant R289A, pH 7.7, 34°C); Synechocystis sp. [Adams 2013]
- 0.0012 mM for deuteroporphyrin (mutant E152Q, pH 7.7, 34°C); Synechocystis sp. [Adams 2013]
- 0.0012 mM for protoporphyrin IX (complex of subunits BchD, BchI, BchH-1, pH 8.0, 34°C); Chlorobaculum tepidum [Johnson 2008]
- 0.0012 mM for protoporphyrin IX (complex of subunits BchD, BchI, BchH1, pH 8.0, 34°C); Chlorobaculum tepidum [Johnson 2008]
- 0.00123 mM for protoporphyrin IX (pH 8.0, 30ΒΊC); Rhodobacter capsulatus [Willows 1998]
- 0.00283 mM for protoporphyrin IX (pH 8.2, 20-22ºC, 20000 * g supernatant); Cereibacter sphaeroides, Rhodobacter capsulatus [Gorchein 1997]
- 0.0032 mM for deuteroporphyrin IX; Synechocystis sp. [Reid 2004]
- 0.0057 mM for deuteroporphyrin (pH 7.7, 37ยบC, 100 nM ChlH subunit); Synechocystis sp. [Karger 2001]
- 0.0057 mM for deuteroporphyrin (wild-type, pH 7.7, 34°C); Synechocystis sp. [Adams 2013]
- 0.00631 mM for deuteroporphyrin (mutant R208A, pH 7.7, 34°C); Synechocystis sp. [Adams 2013]
- 0.008 mM for deuteroporphyrin (pH 7.7, 37ยบC, 200 nM ChlH subunit); Synechocystis sp. [Karger 2001]
- 0.026 mM for ATP (pH 8.5, 32ºC); Hordeum vulgare [Hansson 2002]
- 0.091 mM for ATP (30°C, apparent Km value); Rhodobacter capsulatus [Sawicki 2008]
- 0.45 mM for ATP; Synechocystis sp. [Reid 2004]
- 0.46 mM for ATP; Arabidopsis thaliana [Ikegami 2007]
- 0.8 mM for ATP (pH 7.7, 45°C); Thermosynechococcus vestitus [Adams 2014a]
- 1.3 mM for Mg2+ (30°C, apparent Km value); Rhodobacter capsulatus [Sawicki 2008]
- 2.3 mM for Mg2+ (pH 7.7, 45°C); Thermosynechococcus vestitus [Adams 2014a]

kcat:
- 0.0003 s-1 for protoporphyrin IX (complex of subunits BchD, BchI, BchH1, pH 8.0, 34°C); Chlorobaculum tepidum [Johnson 2008]
- 0.0003 s-1 for protoporphyrin IX (complex of subunits BchD, BchI, BchH3, pH 8.0, 34°C); Chlorobaculum tepidum [Johnson 2008]
- 0.0009 s-1 for ATP (mutant R289A, pH 7.7, 34°C); Synechocystis sp. [Adams 2013]
- 0.0013 s-1 for deuteroporphyrin (mutant R289A, pH 7.7, 34°C); Synechocystis sp. [Adams 2013]
- 0.0018 s-1 for ATP (mutant E152Q, pH 7.7, 34°C); Synechocystis sp. [Adams 2013]
- 0.0028 s-1 for Mg2+ (mutant E152Q, pH 7.7, 34°C); Synechocystis sp. [Adams 2013]
- 0.003 s-1 for deuteroporphyrin (mutant E152Q, pH 7.7, 34°C); Synechocystis sp. [Adams 2013]
- 0.0043 s-1 for ATP (mutant R208A, pH 7.7, 34°C); Synechocystis sp. [Adams 2013]
- 0.0061 s-1 for ATP (pH 7.7, 45°C); Thermosynechococcus vestitus [Adams 2014a]
- 0.0065 s-1 for Mg2+ (pH 7.7, 45°C); Thermosynechococcus vestitus [Adams 2014a]
- 0.0067 s-1 for ATP (wild-type, pH 7.7, 34°C); Synechocystis sp. [Adams 2013]
- 0.0081 s-1 for Mg2+ (wild-type, pH 7.7, 34°C); Synechocystis sp. [Adams 2013]
- 0.0083 s-1 for Mg2+ (mutant R208A, pH 7.7, 34°C); Synechocystis sp. [Adams 2013]
- 0.013 s-1 for deuteroporphyrin IX; Synechocystis sp. [Reid 2004]
- 0.014 s-1 for deuteroporphyrin (mutant R208A, pH 7.7, 34°C); Synechocystis sp. [Adams 2013]
- 0.0188 s-1 for deuteroporphyrin (wild-type, pH 7.7, 34°C); Synechocystis sp. [Adams 2013]
- 0.03 s-1 for protoporphyrin IX (complex of subunits BchD, BchI, BchH2, pH 8.0, 34°C); Chlorobaculum tepidum [Johnson 2008]

kcat/KM:
- 0.0028 mM-1 s-1 for Mg2+ (pH 7.7, 45°C); Thermosynechococcus vestitus [Adams 2014a]
- 0.0075 mM-1 s-1 for ATP (pH 7.7, 45°C); Thermosynechococcus vestitus [Adams 2014a]

Specific activity:
- 3fold to 4fold higher values than in cucumber chloroplasts; Pisum sativum [Walker 1991]
- 0.000002 µmol/min/mg (activity in chloroplast extracts); Pisum sativum [Adhikari 2009]
- 0.0000024 µmol/min/mg (pellet of broken fractionated chloroplasts); Pisum sativum [Walker 1991]
- 0.0000026 µmol/min/mg (supernatant of broken fractionated chloroplasts); Pisum sativum [Walker 1991]
- 0.00002 µmol/min/mg (broken unfractionated chloroplasts); Pisum sativum [Walker 1991]
- 0.0001 µmol/min/mg (intact chloroplasts); Pisum sativum [Walker 1991]

Function:
- evolution (CHLD is evolutionarily conserved across all lower and higher plants. A phylogenetic analysis shows that CHLD proteins from higher plants fall into two groups that are coincident with the divergence between monocots and dicots, suggesting that the evolution of CHLD is tightly correlated with adaptability during evolution); Oryza sativa Japonica Group, Oryza sativa Indica Group [Liang 2021]
- malfunction (CHLH RNAi-silenced plants show phenotypes in which stomatal movements are insensitive to abscisic acid); Arabidopsis thaliana [Tsuzuki 2011]
- malfunction (a rtl1 mutant allele of the CHLH gene in Arabidopsis thaliana shows ABA-insensitive phenotypes in both stomatal movement and seed germination); Arabidopsis thaliana [Du 2012]
- malfunction (mutant alleles of GUN4 and Mg-chelatase genes cause sensitivity to intense light); Arabidopsis thaliana [Adhikari 2011]
- malfunction (overexpression of CHLD gene shows wild-type ABA sensitivity in Arabidopsis); Arabidopsis thaliana [Du 2012]
- malfunction (the ygl53 mutant shows an increased net assimilation rate and electron transport flux efficiency and catalase activity, and it also has a higher photorespiration rate, lower H2O2, and reduced nitrogen uptake efficiency. However, there is no loss in yield); Oryza sativa Japonica Group, Oryza sativa Indica Group [Liang 2021]
- metabolism (Mg-chelatase catalyzes the first step of the chlorophyll biosynthetic pathway); Rhodobacter capsulatus [Lundqvist 2010]
- metabolism (magnesium chelatase catalyses the first committed step of chlorophyll biosynthesis); Synechocystis sp. [Davison 2011]
- physiological function (Mg-chelatase H subunit affects abscisic acid signaling in stomatal guard cells, but is not an abscisic acid receptor); Arabidopsis thaliana [Tsuzuki 2011]
- physiological function (the Mg-chelatase complex and Mg-protoporphyrin IX methyltransferase specifically affect abscisic acid signaling in the control of stomatal aperture); Arabidopsis thaliana [Tomiyama 2014a, Tomiyama 2014b]
- physiological function (the enzyme catalyzes the insertion of Mg2+ into protoporphyrin IX in the first committed and key regulatory step of chlorophyll biosynthesis. Paralogs of each soybean Mg-chelatase subunit are diverged in biological functions. The differently expressed and variously functional isoforms of the Mg-chelatase subunits may also suggest that there is a more complex regulatory mechanism to control chlorophyll content in soybean in order to response to different development stages and environmental stresses, and to optimize its light harvesting capacity and photosynthetic efficiency); Glycine max [Zhang 2018]
- physiological function (the enzyme has a key role in chlorophyll biosynthesis); Oryza sativa [Ruan 2017]
- physiological function (the enzyme initiates chlorophyll biosynthesis, catalysing the MgATP2-dependent insertion of a Mg2+ ion into protoporphyrin IX); Synechocystis sp. PCC 6803 [Farmer 2019]
- physiological function (the magnesium chelatase complex catalyzes the insertion of magnesium into protoporphyrin initiates the biosynthesis of chlorophyll, the pigment that underpins photosynthesis); Thermosynechococcus vestitus, Synechocystis sp. PCC 6803 [Adams 2020]
- physiological function (the magnesium-protoporphyrin IX chelatase H subunit (CHLH/ABAR) functions as a receptor for abscisic acid in Arabidopsis thaliana. ABAR is a key component connecting the circadian clock with abscisic acid-mediated plant responses to drought. ABAR antagonizes negative abscisic acid signaling regulators WRKYs to derepress abscisic acid-responsive genes); Arabidopsis thaliana [Shang 2010]

Expression:
- down-regulated (CHLH1 expression dramatically declines after 25 days after full bloom. The application of abscisic acid significantly decreases the expression of CHLH1 in fruits); Prunus avium [Ren 2011]
- down-regulated (down-regulation of CHLI confers abscisic acid insensitivity in stomatal response in Arabidopsis); Arabidopsis thaliana [Du 2012]
- up-regulated (the relative expression of CHLH1 in dehydrated leaves is 1.3times higher than that in control leaves); Prunus avium [Ren 2011]
- up-regulated (transcription levels shows a positive correlation with the tissue photosynthetic activity); Glycine max [Zhang 2018]
- up-regulated (up-regulation of CHLI1 results in abscisic acid hypersensitivity in seed germination); Arabidopsis thaliana [Du 2012]

Localisation:
- multicomponent enzyme, requires at least two proteins, one membrane-associated and one soluble; Pisum sativum [Walker 1997]
- chloroplast; Pisum sativum, Cucumis sativus, Glycine max, Hordeum vulgare, Nicotiana tabacum, Arabidopsis thaliana, Oryza sativa [Walker 1991, Nakayama 1995, Yaronskaya 2002, Fuesler 1981, Papenbrock 2000b, Adhikari 2011, Ruan 2017]
- chloroplast (ABAR spans the chloroplast envelope with its N- and C-termini exposed to cytosol); Arabidopsis thaliana [Shang 2010]
- chloroplast stroma; Glycine max [Nakayama 1998]
- membrane; Cucumis sativus, Glycine max [Walker 1997, Nakayama 1998]
- membrane (ChlH and ChlD form a membrane-associated complex in vivo); Synechocystis sp. PCC 6803 [Farmer 2019]
- protoplast; Arabidopsis thaliana [Tomiyama 2014a, Tomiyama 2014b]

Source tissue:
- caryopsis; Hordeum vulgare [Hansson 2002]
- cotyledon; Cucumis sativus, Glycine max [Walker 1991, Nakayama 1995, Zhang 2018]
- fruit; Prunus avium [Ren 2011]
- guard cell; Arabidopsis thaliana [Tsuzuki 2011, Tomiyama 2014a, Tomiyama 2014b]
- leaf; Glycine max, Nicotiana tabacum, Hordeum vulgare, Arabidopsis thaliana, Prunus avium, Oryza sativa [Nakayama 1998, Papenbrock 2000b, Lake 2004, Tsuzuki 2011, Shang 2010, Ren 2011, Tomiyama 2014a, Luo 2018, Campbell 2015, Ruan 2017, Tomiyama 2014b, Braumann 2014, Zhang 2018]
- leaf (4-week-old); Nicotiana tabacum [Papenbrock 1999]
- leaf (6-day-old); Hordeum vulgare [Yaronskaya 2002]
- leaf (generation of transgenic tobacco lines with RNAi silenced expression of the glutamate 1-semialdehyde aminotransferase (GSA) gene does not cause a decrease in the transcript levels after inactivation of HEMA and GSA-expression. Enzyme activity for Mg chelatase is lower in parallel to the loss of chlorophyll and heme content); Nicotiana tabacum [Hedtke 2007]
- plant (5-week-old); Nicotiana tabacum [Papenbrock 2000a]
- seed; Glycine max, Cucumis sativus, Pisum sativum [Nakayama 1995, Fuesler 1981, Luo 1999]
- seedling (the CHLH gene encoding the H subunit of Mg-chelatase is induced by continuous white, red, far-red or blue light with an initial peak after 24 h light. Mg-chelatase subunit genes CHLI and CHLD and the ferrochelatase genes FC1 and FC2 are not strongly regulated at the level of transcript abundance, but the Mg-chelatase regulator GUN4 has an expression profile almost identical to that observed for CHLH. Transcription of both CHLH and GUN4 is primarily under the control of phytochromes A and B and compromised in the phytochrome-signalling mutants fhy1 and fhy3); Arabidopsis thaliana [Stephenson 2008]

Variants:
- Synechocystis chelatase tolerates substitution of individual subunits with their Thermosynechococcus equivalents to produce hybrid enzymes.The heterologous complex is much less active than either of the two parent enzymes; Synechocystis sp., Thermosynechococcus vestitus [Adams 2014a]
- a bchD Mg-chelatase mutant of Rhodobacter sphaeroides produces an alternative bacteriochlorophyll a in which Mg2+ is substituted by Zn2+; Cereibacter sphaeroides [Jaschke 2011]
- cells of LTS3 mutants accumulate in darkness protoporphyrin IX and produce orange colonies greening in the light. The phenotype of these mutants is determined by a decrease of enzyme activity under conditions of heterotrophic growth; Chlamydomonas reinhardtii [Chekunova 2014]
- gene silencing by use of silencing vector from the geminivirus Cotton leaf crumple virus (CLCrV), via replacement of the CLCrV coat protein gene by up to 500 bp of DNA homologous to the magnesium chelatase subunit I gene ChlI. Cotyledons of cotton cultivar Deltapine 5415 bombarded with the modified viral vectors manifest chlorosis in approximately 70% of inoculated plants after 2 to 3 weeks. Replication of viral DNA is restricted to vascular tissue and the viral vector can transmit to leaves, roots, and the ovule integument from which fibers originate. Plants grown at a 30°C/26°C day/night cycle have a greater than 10fold reduction in viral DNA accumulation compared to plants grown at 22°C/18°C; Gossypium hirsutum [Tuttle 2008]
- in a chli2 T-DNA knockout line the visible phenotype of homozygous mutants is almost comparable to wild type, but the mutant accumulates significantly less chlorophyll. Isoform ChlI1/Chli2 double mutants cs/cs; chli2/chli2 are almost albino; Arabidopsis thaliana [Kobayashi 2008]
- isolation of mutants defective in subunits ChlH and ChlD. Mutants lack chlorophyll and show reduced levels of Mg-tetrapyrroles but increased levels of soluble heme. In the mutants, light induction of HSP70A is preserved, although Mg-protoporphyrin IX has been implicated in this induction; Chlamydomonas reinhardtii [von Gromoff 2008]
- mixing experiments with modified and wild-type BchI in various combinations show that an exchange of BchI subunits in magnesium chelatase occurs during the catalytic cycle, indicating that a dissociation of the complex may be part of the reaction mechanism; Rhodobacter capsulatus [Lundqvist 2013]
- the ygl mutant with yellow-green leaves is temperature sensitive at the seedling stage (higher expression at 34°C compared to the wild type enzyme); Oryza sativa [Ruan 2017]
- A942V (the (gun5) mutation abolishes activity of Mg-chelatase subunit H. Increasing the ChlH concentration up to 0.02 mM restores approximately 50% activity in the presence of the gun5 mutation. The addition of Gun4 restores Mg-chelatase activity of the gun5 mutant enzyme); Synechocystis sp. [Davison 2011]
- D207N (BchI mutant forms a complex with wild-type BchD. Mutant shows 7.2% of wild-type ATPase activity. Mutant is deficient of magnesium chelatase activity); Rhodobacter capsulatus [Lundqvist 2013]
- D207N (altered restriction enzyme site, no measurable magnesium chelatase activity, ATPase activity not affected); Hordeum vulgare [Hansson 2002]
- DELTAN159ChlH (the mutant retains the ability to bind protoporphyrin and the Gun4 enhancer protein, although the addition of I and D subunits yields an extremely impaired active enzyme complex); Thermosynechococcus vestitus [Adams 2014b]
- E152Q (mutation in the AAA+ domain of ChlD binds to ChlI. Mutant shows low activity but assembles into complexes much like wild-type. Mutant shows 25% of wild-type activity. kcat/K0.5 for Mg2+ is 30% of wild-type. kcat and Km for deuteroporphyrin are reduced to the same extent); Synechocystis sp. [Adams 2013]
- E424 (deletion mutant (3bp) named xantha-f.10, no magnesium chelatase activity); Hordeum vulgare [Mueller 2009]
- K49A (mutation in the AAA+ domain of ChlD binds to ChlI. Mutant shows no activity. Mutant forms detecable amount of ChlID complexes); Synechocystis sp. [Adams 2013]
- L111F (BchI mutant forms a complex with wild-type BchD. Mutant shows 5.5% of wild-type ATPase activity. Mutant is deficient of magnesium chelatase activity); Rhodobacter capsulatus [Lundqvist 2013]
- L111F (altered restriction enzyme site, no measurable magnesium chelatase activity, ATPase activity not affected); Hordeum vulgare [Hansson 2002]
- L348F (named abar-2, altered abscisic acid-related phenotypes in seed germination and postgermination growth but not in stomatal movement); Arabidopsis thaliana [Wu 2009]
- L690F (missense mutation of CHLH responsible for the rtl1 phenotype with abscisic acid-insensitive stomatal movements); Arabidopsis thaliana [Tsuzuki 2011]
- M632R (missense mutation named xantha-f.26, leaky mutant with 8% to 10% of the chlorophyll content but 100% protein level of wild-type phenotype); Hordeum vulgare [Mueller 2009]
- P595L (the (cch) mutation abolishes activity of Mg-chelatase subunit H. Increasing the ChlH concentration up to 0.02 mM fully restores activity in the presence of the cch mutation. The addition of Gun4 restores Mg-chelatase activity of the cch mutant enzyme); Synechocystis sp. [Davison 2011]
- R208A (mutation in the AAA+ domain of ChlD binds to ChlI. Mutant shows reduced binding affinity to ChlI.Mutant shows 50% of wild-type activity (least impaired mutant). Effect on substrate handling is modest compared to wild-type. Specifictiy constants for Mg2+ and porphyrin are 70% of wild-type); Synechocystis sp. [Adams 2013]
- R219K (the mutation causes semi-dwarf and pale green phenotypes with decreased chlorophyll content and open stomata); Arabidopsis thaliana [Tomiyama 2014a, Tomiyama 2014b]
- R273Q (the mutation causes yellow foliage); Glycine max [Campbell 2015]
- R289A (mutation in the AAA+ domain of ChlD binds to ChlI. Mutant shows reduced binding affinity to ChlI. Mutant shows 13% of wild-type activity. Mutant does not show a cooperative response to MgATP2- and has much weaker specificity toward Mg2+ than wild-type. Mutant has a lower specificity toward free porphyrin than wild-type); Synechocystis sp. [Adams 2013]
- R289K (BchI mutant forms a complex with wild-type BchD. Mutant shows 10.9% of wild-type ATPase activity. Mutant is deficient of magnesium chelatase activity); Rhodobacter capsulatus [Lundqvist 2013]
- R298K (altered restriction enzyme site, no measurable magnesium chelatase activity, ATPase activity not affected); Hordeum vulgare [Hansson 2002]
- S183F (named abar-3, altered abscisic acid-related phenotypes in seed germination and postgermination growth but not in stomatal movement); Arabidopsis thaliana [Wu 2009]
- S92L (the mutation of the N-terminal S92 to Leu in SlCHLH is the main reason for the formation of the yellow stigma phenotype); Solanum lycopersicum [Li 2022]
- T219H (the mutation causes yellow foliage); Glycine max [Campbell 2015]
- V113G (BchI mutant forms a complex with wild-type BchD. Mutant shows 25% of wild-type ATPase activity. Mutant shows magnesium chelatase activity. Magnesium chelatase assays containing a mixture of mutant BchI V113G and wild-type BchI have the effect of stimulating the activity); Rhodobacter capsulatus [Lundqvist 2013]

References:
[Walker 1991] Walker, C.J.; Weinstein, J.D. In vitro assay of the chlorophyll biosynthetic enzyme Mg-chelatase: resolution of the activity into soluble and membrane-bound fractions (1991), Proc. Natl. Acad. Sci. USA, 88, 5789-5793.
[Walker 1997] Walker, C.J.; Willows, R.D. Mechanism and regulation of Mg-chelatase (1997), Biochem. J., 327, 321-333.
[Nakayama 1995] Nakayama, M.; Masuda, T.; Sato, N.; Yamagata, H.; Bowler, C.; Ohta, H.; Shioi, Y.; Takamiya, K. Cloning, subcellular localization and expression of CHL1, a subunit of magnesium-chelatase in soybean (1995), Biochem. Biophys. Res. Commun., 215, 422-428.
[Gorchein 1997] Gorchein, A. Cell-free activity of magnesium chelatase in Rhodobacter spheroides and Rhodobacter capsulatus (1997), Biochem. Soc. Trans., 25, 82S.
[Papenbrock 1999] Papenbrock, J.; Mock, H.P.; Kruse, E.; Grimm, B. Expression studies in tetrapyrrole biosynthesis: inverse maxima of magnesium chelatase and ferrochelatase activity during cyclic photoperiods (1999), Planta, 208, 264-273.
[Grafe 1999] Grafe, S.; Saluz, H.P.; Grimm, B.; Hanel, F. Mg-chelatase of tobacco: the role of the subunit CHL D in the chelation step of protoporphyrin IX (1999), Proc. Natl. Acad. Sci. USA, 96, 1941-1946.
[Hansson 2002] Hansson, A.; Willows, R.D.; Roberts, T.H.; Hansson, M. Three semidominant barley mutants with single amino acid substitutions in the smallest magnesium chelatase subunit form defective AAA+ hexamers (2002), Proc. Natl. Acad. Sci. USA, 99, 13944-13949.
[Yaronskaya 2002] Yaronskaya, E.B.; Rassadina, V.V.; Averina, N.G. Regulation of magnesium chelatase activity during excessive accumulation of porphyrins in green barley leaves (2002), Russ. J. Plant Physiol., 49, 771-775.
[Karger 2001] Karger, G.A.; Reid, J.D.; Hunter, C.N. Characterization of the binding of deuteroporphyrin IX to the magnesium chelatase H subunit and spectroscopic properties of the complex (2001), Biochemistry, 40, 9291-9299.
[Jensen 2000] Jensen, P.E.; Reid, J.D.; Hunter, C.N. Modification of cysteine residues in the ChlI and ChlH subunits of magnesium chelatase results in enzyme inactivation (2000), Biochem. J., 352, 435-441.
[Willows 1998] Willows, R.D.; Beale, S.I. Heterologous expression of the Rhodobacter capsulatus BchI, -D, and -H genes that encode magnesium chelatase subunits and characterization of the reconstituted enzyme (1998), J. Biol. Chem., 273, 34206-34213.
[Fuesler 1981] Fuesler, T.P.; Wright, L.A., Jr.; Castelfranco, P.A. Properties of magnesium chelatase in greening etioplasts. Metal ion specificity and effect of substrate concentrations (1981), Plant Physiol., 67, 246-249.
[Nakayama 1998] Nakayama, M.; Masuda, T.; Bando, T.; Yamagata, H.; Ohta, H.; Takamiya, K. Cloning and expression of the soybean chlH gene encoding a subunit of Mg-chelatase and localization of the Mg2+ concentration-dependent ChlH protein within the chloroplast (1998), Plant Cell Physiol., 39, 275-284.
[Papenbrock 2000a] Papenbrock, J.; Mock, H.P.; Tanaka, R.; Kruse, E.; Grimm, B. Role of magnesium chelatase activity in the early steps of the tetrapyrrole biosynthetic pathway (2000), Plant Physiol., 122, 1161-1169.
[Luo 1999] Luo, M.; Weinstein, J.D.; Walker, C.J. Magnesium chelatase subunit D from pea: characterization of the cDNA, heterologous expression of an enzymatically active protein and immunoassay of the native protein (1999), Plant Mol. Biol., 41, 721-731.
[Papenbrock 2000b] Papenbrock, J.; Pfundel, E.; Mock, H.P.; Grimm, B. Decreased and increased expression of the subunit CHL I diminishes Mg chelatase activity and reduces chlorophyll synthesis in transgenic tobacco plants (2000), Plant J., 22, 155-164.
[Papenbrock 1997] Papenbrock, J.; Grafe, S.; Kruse, E.; Hanel, F.; Grimm, B. Mg-chelatase of tobacco: identification of a Chl D cDNA sequence encoding a third subunit, analysis of the interaction of the three subunits with the yeast two-hybrid system, and reconstitution of the enzyme activity by co-expression of recombinant CHL D, CHL H and CHL I (1997), Plant J., 12, 981-990.
[Lake 2004] Lake, V.; Olsson, U.; Willows, R.D.; Hansson, M. ATPase activity of magnesium chelatase subunit I is required to maintain subunit D in vivo (2004), Eur. J. Biochem., 271, 2182-2188.
[Reid 2004] Reid, J.D.; Hunter, C.N. Magnesium-dependent ATPase activity and cooperativity of magnesium chelatase from Synechocystis sp. PCC6803 (2004), J. Biol. Chem., 279, 26893-26899.
[Ikegami 2007] Ikegami, A.; Yoshimura, N.; Motohashi, K.; Takahashi, S.; Romano, P.G.; Hisabori, T.; Takamiya, K.; Masuda, T. The CHLI1 subunit of Arabidopsis thaliana magnesium chelatase is a target protein of the chloroplast thioredoxin (2007), J. Biol. Chem., 282, 19282-19291.
[Hedtke 2007] Hedtke, B.; Alawady, A.; Chen, S.; Boernke, F.; Grimm, B. HEMA RNAi silencing reveals a control mechanism of ALA biosynthesis on Mg chelatase and Fe chelatase (2007), Plant Mol. Biol., 64, 733-742.
[Johnson 2008] Johnson, E.T.; Schmidt-Dannert, C. Characterization of three homologs of the large subunit of the magnesium chelatase from Chlorobaculum tepidum and interaction with the magnesium protoporphyrin IX methyltransferase (2008), J. Biol. Chem., 283, 27776-27784.
[Sawicki 2008] Sawicki, A.; Willows, R.D. Kinetic analyses of the magnesium chelatase provide insights into the mechanism, structure, and formation of the complex (2008), J. Biol. Chem., 283, 31294-31302.
[Kobayashi 2008] Kobayashi, K.; Mochizuki, N.; Yoshimura, N.; Motohashi, K.; Hisabori, T.; Masuda, T. Functional analysis of Arabidopsis thaliana isoforms of the Mg-chelatase CHLI subunit (2008), Photochem. Photobiol. Sci., 7, 1188-1195.
[Stephenson 2008] Stephenson, P.G.; Terry, M.J. Light signalling pathways regulating the Mg-chelatase branchpoint of chlorophyll synthesis during de-etiolation in Arabidopsis thaliana (2008), Photochem. Photobiol. Sci., 7, 1243-1252.
[von Gromoff 2008] von Gromoff, E.D.; Alawady, A.; Meinecke, L.; Grimm, B.; Beck, C.F. Heme, a plastid-derived regulator of nuclear gene expression in Chlamydomonas (2008), Plant Cell, 20, 552-567.
[Tuttle 2008] Tuttle, J.R.; Idris, A.M.; Brown, J.K.; Haigler, C.H.; Robertson, D. Geminivirus-mediated gene silencing from Cotton leaf crumple virus is enhanced by low temperature in cotton (2008), Plant Physiol., 148, 41-50.
[Adhikari 2009] Adhikari, N.D.; Orler, R.; Chory, J.; Froehlich, J.E.; Larkin, R.M. Porphyrins promote the association of GENOMES UNCOUPLED 4 and a Mg-chelatase subunit with chloroplast membranes (2009), J. Biol. Chem., 284, 24783-24796.
[Mueller 2009] Mueller, A.H.; Hansson, M. The barley magnesium chelatase 150-kd subunit is not an abscisic acid receptor (2009), Plant Physiol., 150, 157-166.
[Wu 2009] Wu, F.Q.; Xin, Q.; Cao, Z.; Liu, Z.Q.; Du, S.Y.; Mei, C.; Zhao, C.X.; Wang, X.F.; Shang, Y.; Jiang, T.; Zhang, X.F.; Yan, L.; Zhao, R.; Cui, Z.N.; Liu, R.; Sun, H.L.; Yang, X.L.; Su, Z.; Zhang, D.P. The magnesium-chelatase H subunit binds abscisic acid and functions in abscisic acid signaling: new evidence in Arabidopsis (2009), Plant Physiol., 150, 1940-1954.
[Lundqvist 2010] Lundqvist, J.; Elmlund, H.; Wulff, R.P.; Berglund, L.; Elmlund, D.; Emanuelsson, C.; Hebert, H.; Willows, R.D.; Hansson, M.; Lindahl, M.; Al-Karadaghi, S. ATP-induced conformational dynamics in the AAA+ motor unit of magnesium chelatase (2010), Structure, 18, 354-365.
[Davison 2011] Davison, P.A.; Hunter, C.N. Abolition of magnesium chelatase activity by the gun5 mutation and reversal by Gun4 (2011), FEBS Lett., 585, 183-186.
[Jaschke 2011] Jaschke, P.R.; Hardjasa, A.; Digby, E.L.; Hunter, C.N.; Beatty, J.T. A bchD (magnesium chelatase) mutant of Rhodobacter sphaeroides synthesizes zinc bacteriochlorophyll through novel zinc-containing intermediates (2011), J. Biol. Chem., 286, 20313-20322.
[Tsuzuki 2011] Tsuzuki, T.; Takahashi, K.; Inoue, S.; Okigaki, Y.; Tomiyama, M.; Hossain, M.; Shimazaki, K.; Murata, Y.; Kinoshita, T. Mg-chelatase H subunit affects ABA signaling in stomatal guard cells, but is not an ABA receptor in Arabidopsis thaliana (2011), J. Plant Res., 124, 527-538.
[Shang 2010] Shang, Y.; Yan, L.; Liu, Z.Q.; Cao, Z.; Mei, C.; Xin, Q.; Wu, F.Q.; Wang, X.F.; Du, S.Y.; Jiang, T.; Zhang, X.F.; Zhao, R.; Sun, H.L.; Liu, R.; Yu, Y.T.; Zhang, D.P. The Mg-chelatase H subunit of Arabidopsis antagonizes a group of WRKY transcription repressors to relieve ABA-responsive genes of inhibition (2010), Plant Cell, 22, 1909-1935.
[Adhikari 2011] Adhikari, N.D.; Froehlich, J.E.; Strand, D.D.; Buck, S.M.; Kramer, D.M.; Larkin, R.M. GUN4-porphyrin complexes bind the ChlH/GUN5 subunit of Mg-chelatase and promote chlorophyll biosynthesis in Arabidopsis (2011), Plant Cell, 23, 1449-1467.
[Ren 2011] Ren, J.; Sun, L.; Wang, C.; Zhao, S.; Leng, P. Expression analysis of the cDNA for magnesium chelatase H subunit (CHLH) during sweet cherry fruit ripening and under stress conditions (2011), Plant Growth Regul., 63, 301-307.
[Adams 2014a] Adams, N.B.; Marklew, C.J.; Brindley, A.A.; Hunter, C.N.; Reid, J.D. Characterization of the magnesium chelatase from Thermosynechococcus elongatus (2014), Biochem. J., 457, 163-170.
[Lundqvist 2013] Lundqvist, J.; Braumann, I.; Kurowska, M.; Mueller, A.H.; Hansson, M. Catalytic turnover triggers exchange of subunits of the magnesium chelatase AAA+ motor unit (2013), J. Biol. Chem., 288, 24012-24019.
[Adams 2013] Adams, N.B.; Reid, J.D. The allosteric role of the AAA+ domain of ChlD protein from the magnesium chelatase of synechocystis species PCC 6803 (2013), J. Biol. Chem., 288, 28727-28732.
[Du 2012] Du, S.Y.; Zhang, X.F.; Lu, Z.; Xin, Q.; Wu, Z.; Jiang, T.; Lu, Y.; Wang, X.F.; Zhang, D.P. Roles of the different components of magnesium chelatase in abscisic acid signal transduction (2012), Plant Mol. Biol., 80, 519-537.
[Tomiyama 2014a] Tomiyama, M.; Inoue, S.; Tsuzuki, T.; Soda, M.; Morimoto, S.; Okigaki, Y.; Ohishi, T.; Mochizuki, N.; Takahashi, K.; Kinoshita, T. Mg-chelatase I subunit 1 and Mg-protoporphyrin IX methyltransferase affect the stomatal aperture in Arabidopsis thaliana (2014), J. Plant Res., 127, 553-563.
[Luo 2018] Luo, S.; Luo, T.; Liu, Y.; Li, Z.; Fan, S.; Wu, C. N-terminus plus linker domain of Mg-chelatase D subunit is essential for Mg-chelatase activity in Oryza sativa (2018), Biochem. Biophys. Res. Commun., 497, 749-755 .
[Adams 2014b] Adams, N.B.; Marklew, C.J.; Qian, P.; Brindley, A.A.; Davison, P.A.; Bullough, P.A.; Hunter, C.N. Structural and functional consequences of removing the N-terminal domain from the magnesium chelatase ChlH subunit of Thermosynechococcus elongatus (2014), Biochem. J., 464, 315-322 .
[Adams 2016] Adams, N.B.; Brindley, A.A.; Hunter, C.N.; Reid, J.D. The catalytic power of magnesium chelatase a benchmark for the AAA+ ATPases (2016), FEBS Lett., 590, 1687-1693 .
[Campbell 2015] Campbell, B.; Mani, D.; Curtin, S.; Slattery, R.; Michno, J.; Ort, D.; Schaus, P.; Palmer, R.; Orf, J.; Stupar, R. Identical substitutions in magnesium chelatase paralogs result in chlorophyll-deficient soybean mutants (2015), G3 (Bethesda), 5, 123-131 .
[Ruan 2017] Ruan, B.; Gao, Z.; Zhao, J.; Zhang, B.; Zhang, A.; Hong, K.; Yang, S.; Jiang, H.; Liu, C.; Chen, G.; Peng, Y.; Dong, G.; Guo, L.; Xu, Z.; Qian, Q. The rice YGL gene encoding an Mg2+-chelatase ChlD subunit is affected by temperature for chlorophyll biosynthesis (2017), J. Plant Biol., 60, 314-321 .
[Tomiyama 2014b] Tomiyama, M.; Inoue, S.; Tsuzuki, T.; Soda, M.; Morimoto, S.; Okigaki, Y.; Ohishi, T.; Mochizuki, N.; Takahashi, K.; Kinoshita, T. Mg-chelatase I subunit 1 and Mg-protoporphyrin IX methyltransferase affect the stomatal aperture in Arabidopsis thaliana (2014), J. Plant Res., 127, 553-563 .
[Braumann 2014] Braumann, I.; Stein, N.; Hansson, M. Reduced chlorophyll biosynthesis in heterozygous barley magnesium chelatase mutants (2014), Plant Physiol. Biochem., 78, 10-14 .
[Mueller 2014] Mueller, A.H.; Sawicki, A.; Zhou, S.; Tabrizi, S.T.; Luo, M.; Hansson, M.; Willows, R.D. Inducing the oxidative stress response in Escherichia coli improves the quality of a recombinant protein magnesium chelatase ChlH (2014), Protein Expr. Purif., 101, 61-67 .
[Chekunova 2014] Chekunova, E.; Yaronskaya, E.; Yartseva, N.; Averina, N. New factors regulating magnesium chelatase in the green alga Chlamydomonas reinhardtii (2014), Russ. J. Plant Physiol., 61, 169-177 .
[Farmer 2019] Farmer, D.A.; Brindley, A.A.; Hitchcock, A.; Jackson, P.J.; Johnson, B.; Dickman, M.J.; Hunter, C.N.; Reid, J.D.; Adams, N.B.P. The ChlD subunit links the motor and porphyrin binding subunits of magnesium chelatase (2019), Biochem. J., 476, 1875-1887.
[Zhang 2018] Zhang, D.; Chang, E.; Yu, X.; Chen, Y.; Yang, Q.; Cao, Y.; Li, X.; Wang, Y.; Fu, A.; Xu, M. Molecular characterization of magnesium chelatase in soybean [Glycine max (L.) Merr.] (2018), Front. Plant Sci., 9, 720.
[Liang 2021] Liang, Y.; Wang, J.; Zeng, F.; Wang, Q.; Zhu, L.; Li, H.; Guo, N.; Chen, H. Photorespiration regulates carbon-nitrogen metabolism by magnesium chelatase D subunit in rice (2021), J. Agric. Food Chem., 69, 112-125.
[Adams 2020] Adams, N.B.P.; Bisson, C.; Brindley, A.A.; Farmer, D.A.; Davison, P.A.; Reid, J.D.; Hunter, C.N. The active site of magnesium chelatase (2020), Nat. Plants, 6, 1491-1502.
[Li 2022] Li, Y.; Wang, X.; Zhang, Q.; Shen, Y.; Wang, J.; Qi, S.; Zhao, P.; Muhammad, T.; Islam, M.M.; Zhan, X.; Liang, Y. A mutation in SlCHLH encoding a magnesium chelatase H subunit is involved in the formation of yellow stigma in tomato (Solanum lycopersicum L.) (2022), Plant Sci., 325, 111466.